The Maurocalcine (MaCa) Family (TC 8.B.16)
==========================================

Transporter Classification Database family. Class 8: Accessory Factors Involved in Transport; subclass 8.B: Ribosomally synthesized protein/peptide toxins/agonists that target channels and carriers. Superfamily: Huwentoxin Superfamily. 14 transport systems.

8.B.16.1.1  Maurocalcine (maurocalcin; MCa) of the scorpion. The 3-d structure is known (1C6W_A) (Mabrouk et al., 2007). This toxin stabilizes ryanodine receptor 1 (RyR1) opening in a long-lasting subconductance state (48%-60% of the full conductance state) (Fajloun et al. 2000, Xiao et al. 2016). Furthermore, it triggers calcium release from sarcoplasmic vesicles. Cryo-EM analysis of scorpion toxin binding to Ryanodine Receptors reveals a subconductance that is abolished by PKA phosphorylation (Haji-Ghassemi et al. 2023).
  Example: Maurocalcin of Maurus palmatus (P60254) [Scorpions]
  Substrates: calcium(2+)
  Protein: P60254 - Maurocalcin - Scorpio palmatus (Israeli golden scorpion) (Scorpio maurus palmatus) - Secreted
  Structures: 1C6W
  PMIDs: 10713267, 10861934
  Pfam: PF08099

8.B.16.1.2  Egg protein of 92 aas
  Example: Egg protein of Scizosoma japonicum (blood fluke) [Animals (flat worms)]
  Protein: C7TRQ6 - Egg protein CP422 - Schistosoma japonicum (Blood fluke) - 1 TMS

8.B.16.1.3  Hadrucalcin of 74 aas. A knottin. Activates both skeletal ryanodine receptors (RYR1) and cardiac ryanodine receptors (RYR2) by inducing a long-lasting subconductance state, rapidly permeating the external membrane of cardiomyocytes and inducing calcium release from intracellular stores. Acts synergistically with caffeine (Schwartz et al. 2009).
  Example: Hadrucalcin of Hadrurus gertschi [Scorpions]
  Protein: B8QG00 - Hadrucalcin - Hoffmannihadrurus gertschi (Scorpion) (Hadrurus gertschi) - 1 TMS - Secreted

8.B.16.1.4  Ω-hexatosin-Hv1e (Ω-Alracotoxin-Hv1e), a knottin of 37 aas. The 3-d structure of a synthetic construct of similar sequence is availalbe (1HVW_A).
  Example: hexatoxin of Hadronyche versuta or Atrax versutus (funnel web spider) [Spiders]
  Protein: P81598 - Omega-hexatoxin-Hv1e - Hadronyche versuta (Blue mountains funnel-web spider) (Atrax versutus) - Secreted

8.B.16.1.5  Kappa conotoxin sr11aof 32 aas. It inhibits several potassium channels such as Kv1.1, 1.2, 1.3, and 1.6 (Robinson and Norton 2014).
  Example: Conotoxin sr11a of Conus spurius (Alphabet cone)
  Protein: P0C615 - Kappa-conotoxin SrXIA - Conus spurius (Alphabet cone) - Secreted

8.B.16.2.1  Gamma-conotoxin PnVIIA of 80 aas and 1 TMS. It may act on voltage-gated non-specific cation pacemaker channels (HCN). It triggers depolarization and firing of action potential bursts in the caudodorsal neurons of lymnaea. This effect is due to activation or enhancement of a slow inward cation current that may underlie endogenous bursting activity of these neurons (Fainzilber et al. 1998).
  Example: γ-conotoxin of Conus pennaceus (Feathered cone) (Conus episcopus)
  Protein: P56711 - Gamma-conotoxin PnVIIA - Conus pennaceus (Feathered cone) (Conus episcopus) - Secreted

8.B.16.2.2  Gamma-conotoxin-like TeA53 of 81 aas.
  Example: γ-conotoxin of Conus textile (Cloth-of-gold cone)
  Protein: Q3yeg0 - Conus textile

8.B.16.2.3  Contryphan_M_precursor_1 of 63 aa
  Example: Contryphan of Conus marmoreus
  Protein: BAO02241 - BAO02241.1 contryphan_M_precursor_1 - Conus marmoreus

8.B.16.3.1  Alpha-conotoxin-like Rt20.2 of 92 aas with 1 N-terminal TMS. Alpha-conotoxins act on postsynaptic membranes,;they bind to the nicotinic acetylcholine receptors (nAChR) and thus inhibit them. This toxin specifically blocks mammalian neuronal nAChR of the alpha-7/CHRNA7, alpha-3-beta-2/CHRNA3-CHRNB2 and alpha-4-beta-2/CHRNA4-CHRNB2 subtypes.α-conotoxin
  Example: α-Conotoxin of Conus rattus (Rat cone)
  Protein: P0CE35 - Alpha-conotoxin-like Rt20.2 - Conus rattus (Rat cone) - 1 TMS - Secreted

8.B.16.3.2  Conotoxin family Q, partial of 64 aas and 1 N-terminal TMS.
  Example: Conotoxing family Q of Conus ermineus (Atlantic fish-hunting cone)
  Protein: AXL95701.1 - conotoxin superfamily Q, partial - Conus ermineus

8.B.16.3.3  N-type conotoxin Mr15.2 of 92 aas and 1 TMSs (Dutertre et al. 2013).
  Example: CoTx15.2 of Conus marmoreus
  Protein: P0DM19 - Conotoxin Mr15.2 - Conus marmoreus (Marble cone) - 1 TMS - Secreted

8.B.16.4.1  Iota-conotoxin precursor of 82 aas and 1 N-terminal TMS. Iota contoxin RXIA is 46 aas and activates Nav1.6 and Nav1.2 voltage-gated sodium channels (VGSC). It contains an inhibitory cystein knot and a D-amino acid. It contains the cysteine motif: C-C-CC-CC-C-C as do other members of the family (Robinson and Norton 2014).
  Example: Iota conotoxin of Conus radiatus (Rayed cone)
  Protein: E2DEL0 - Iota conotoxin I1-superfamily protein - Conus radiatus (Rayed cone)

8.B.16.4.2  Conotoxin ca11a of 80 aas and 1 N-terminal TMS.
  Example: Conotoxin ca11a of Conus caracteristicus (Characteristic cone)
  Protein: D2DGD3 - Conotoxin Ca11a - Conus caracteristicus (Characteristic cone) - Secreted

8.B.16.4.3  Teretoxin Tsu15.4 of 77 aas (Gorson et al. 2015).
  Example: Teretoxin of Terebra subulata
  Protein: P0DN62 - Teretoxin Tsu15.4 - Terebra subulata (Chocolate spotted auger) (Buccinum subulatum) - 1 TMS - Secreted